# F01G4.5, Protein F01G4.5 (Caenorhabditis elegans)

Lipid-related gene in the LIPID MAPS Proteome Database (LMP008241). Gene ID 178019. UniProt Q93438.

Synonyms: CELE_F01G4.5
GO function: phosphatidylinositol N-acetylglucosaminyltransferase activity (IEA)
GO process: GPI anchor biosynthetic process (IEA)
GO component: endoplasmic reticulum (IDA); integral component of membrane (IEA)
Domains: N-acetylglucosaminyl transferase component